Automatic matches of the figure's words to Homo sapiens gene names (unchecked): PPARA, ADCY2, GNA11, ENPP1, ANKRD23, PNPLA2, BMP10, CAV3, RET, LOXL1, NOS1AP, SP7, FGF23, PTEN, TPM1, MYH7, TNNI3, CNN1, ADRA1A, MYD88, PPARG, TF, DES, FKBP1B, GDNF, DSP, IFIH1, COL1A1, LDB3, CD19, MYBPC1, MYL3, HSPA1A, SMAD4, IKBKG, MYLK2, CD2, TSC2, GLA, SIX2, CACNA1S, PLAC8, JUP, OAS2, NEFL, DMD, C3, ITGA8, SERPINF1, CP, TTN, ELN, COL1A2, P4HA3, TNNT2, ROMO1, TPM2, INA, MYL1, COL9A1, RPLP2, TRH, MSLN, CASR, ACTA2, COL10A1, ADAMTS1, HADHB, ENO2, CNR1

Caption: A network of DEs after YXS treatment in HF associated with HF disease target and their enriched KEGG signaling pathway; the pink nodes indicated disease targets of HF and green nodes indicated DEs and red nodes represented the enriched KEGG signaling pathways.
Paper: Yixin-Shu Capsules Ameliorated Ischemia-Induced Heart Failure by Restoring Trx2 and Inhibiting JNK/p38 Activation. Changpei Xiang, et al. Oxid Med Cell Longev. 2021;2021:8049079. PMC7902134, F3
Pathway figure: Yixin-Shu Capsules Ameliorated Ischemia-Induced Heart Failure by Restoring Trx2 and Inhibiting JNK/p38 Activation
